L-lysine biosynthesis via DAP pathway in Mesorhizobium japonicum (strain LMG 29417 / CECT 9101 / MAFF 303099) (Mesorhizobium loti (strain MAFF 303099))

Class: Amino-acid biosynthesis

Sub-pathway: (S)-tetrahydrodipicolinate from L-aspartate
Step 3 of 4: 4-hydroxy-tetrahydrodipicolinate synthase, gene dapA (mlr7746), UniProt P58207, EC 4.3.3.7
  L-aspartate 4-semialdehyde + pyruvate = (2S,4S)-4-hydroxy-2,3,4,5-tetrahydrodipicolinate + H2O + H(+) [RHEA:34171]
  Location: Cytoplasm
  Function: Catalyzes the condensation of (S)-aspartate-beta-semialdehyde [(S)-ASA] and pyruvate to 4-hydroxy-tetrahydrodipicolinate (HTPA).
  Evidence for the pathway: by sequence model
Step 4 of 4: 4-hydroxy-tetrahydrodipicolinate reductase 1, gene dapB1 (mlr4642), UniProt P58210, EC 1.17.1.8
  (S)-2,3,4,5-tetrahydrodipicolinate + NAD(+) + H2O = (2S,4S)-4-hydroxy-2,3,4,5-tetrahydrodipicolinate + NADH + H(+) [RHEA:35323]
  (S)-2,3,4,5-tetrahydrodipicolinate + NADP(+) + H2O = (2S,4S)-4-hydroxy-2,3,4,5-tetrahydrodipicolinate + NADPH + H(+) [RHEA:35331]
  Location: Cytoplasm
  Evidence for the pathway: by sequence model
Step 4 of 4: 4-hydroxy-tetrahydrodipicolinate reductase 2, gene dapB2 (mlr7948), UniProt P58211, EC 1.17.1.8
  (S)-2,3,4,5-tetrahydrodipicolinate + NAD(+) + H2O = (2S,4S)-4-hydroxy-2,3,4,5-tetrahydrodipicolinate + NADH + H(+) [RHEA:35323]
  (S)-2,3,4,5-tetrahydrodipicolinate + NADP(+) + H2O = (2S,4S)-4-hydroxy-2,3,4,5-tetrahydrodipicolinate + NADPH + H(+) [RHEA:35331]
  Location: Cytoplasm
  Evidence for the pathway: by sequence model

Sub-pathway: LL-2,6-diaminopimelate from (S)-tetrahydrodipicolinate (succinylase route)
Step 1 of 3: 2,3,4,5-tetrahydropyridine-2,6-dicarboxylate N-succinyltransferase, gene dapD (mlr4843), UniProt Q98D61, EC 2.3.1.117
  (S)-2,3,4,5-tetrahydrodipicolinate + succinyl-CoA + H2O = (S)-2-succinylamino-6-oxoheptanedioate + CoA [RHEA:17325]
  Location: Cytoplasm
  Evidence for the pathway: by sequence model
Step 3 of 3: Succinyl-diaminopimelate desuccinylase, gene dapE (mlr4849), UniProt Q98D57, EC 3.5.1.18
  N-succinyl-(2S,6S)-2,6-diaminopimelate + H2O = (2S,6S)-2,6-diaminopimelate + succinate [RHEA:22608]
  Cofactors: Zn(2+), Co(2+)
  Evidence for the pathway: by sequence model

Sub-pathway: DL-2,6-diaminopimelate from LL-2,6-diaminopimelate
Step 1 of 1: Diaminopimelate epimerase, gene dapF (mlr4318), UniProt Q98EB6, EC 5.1.1.7
  (2S,6S)-2,6-diaminopimelate = meso-2,6-diaminopimelate [RHEA:15393]
  Location: Cytoplasm
  Evidence for the pathway: by sequence model
